Pathway figure: Oxidative Stress, Plant Natural Antioxidants, and Obesity
Paper: Oxidative Stress, Plant Natural Antioxidants, and Obesity. Israel Pérez-Torres, et al. Int J Mol Sci. 2021 Feb;22(4):1786. PMC7916866, F1
Possible Homo sapiens genes, matched automatically to the figure's text: AGRP, NPY, IGF1, IGF1R, IRS1
Possible Mus musculus genes, matched automatically to the figure's text: Agrp, Npy, Irs1

Caption: Pathways generating reactive oxygen species (ROS) and their impact on obesity Abbreviations: AgRP = agouti-related protein, Ang II = Angiotensin II, eNOS = endothelial nitric oxide synthase, H2O2 = hydrogen peroxide, IκBα = nuclear factor of kappa light polypeptide gene enhancer in B-cells inhibitor, GLUT 4 = gucose transporter type 4, IGF-1 = insulin-like growth factor 1, IGF-1R = insulin-like growth factor 1 receptor, IL = Interleucine, IR = insulin receptor, IRS 1 = insulin receptor substrate 1, LR = Leptin receptor, NF-κB = nuclear factor κ-light-chain-enhancer of activated B cells, NOX = nicotinamide adenine dinucleotide phosphate oxidase, NPY = neuropeptide Y, O2− = superoxide anion, PI3k = phosphoinositide 3-kinase, PPP = pentose phosphate pathway, ROS = reactive oxygen species, SOD = superoxide dismutase, TNF-α = factor de necrosis tumoral alfa, UPR = unfolded protein response. Blue arrows indicate flow through the pathway; red arrows indicate increases or decreases.
